NAD-dependent glycerol-3-phosphate dehydrogenase
Organism: Homo sapiens
Source: UniProt family, family

Members (2):
- GPD1, GPD1L